Salb-GEM: Vitamins & Cofactor Biosynthesis
Organism: Streptomyces albus J1074
4 reactions and 3 genes.
The model file names no subsystems; reactions are grouped by the subsystem or pathway that their identifiers have in BiGG, VMH, KEGG or MetaCyc, so a group may be only a fragment of its pathway.

reaction | equation | compartment | EC | gene rule | PMID
acyl-carrier-protein phosphodiesterase | acyl carrier protein + H2O -> apoprotein + H+ + Pantetheine 4'-phosphate | cytoplasm | 3.1.4.14 | XNR_3044 | -
(2S)-lactyl-2-diphospho-5'-guanosine:7,8-didemethyl-8-hydroxy-5-deazariboflavin lactylphosphotransferase | 7,8-Didemethyl-8-hydroxy-5-deazariboflavin + (2S)-Lactyl-2-diphospho-5'-guanosine <-> Coenzyme F420-0 + GMP + 2 H+ | cytoplasm | 2.7.8.28 | XNR_1923 | -
L-glutamate:coenzyme F420-0 ligase (GDP-forming) | Coenzyme F420-0 + L-Glutamate + GTP <-> Coenzyme F420-1 + GDP + Phosphate | cytoplasm | 6.3.2.31 | XNR_1924 | -
L-glutamate:coenzyme F420-1 ligase (GDP-forming) | Coenzyme F420-1 + L-Glutamate + GTP <-> Coenzyme F420 + GDP + Phosphate | cytoplasm | 6.3.2.34 | XNR_1924 | -